L-methionine biosynthesis via de novo pathway in Shewanella oneidensis (strain ATCC 700550 / JCM 31522 / CIP 106686 / LMG 19005 / NCIMB 14063 / MR-1)

Class: Amino-acid biosynthesis

Sub-pathway: L-methionine from L-homocysteine (MetE route)
Step 1 of 1: 5-methyltetrahydropteroyltriglutamate--homocysteine methyltransferase, gene metE (SO_0818), UniProt Q8EIM0, EC 2.1.1.14
  5-methyltetrahydropteroyltri-L-glutamate + L-homocysteine = tetrahydropteroyltri-L-glutamate + L-methionine [RHEA:21196]
  Cofactors: Zn(2+)
  Evidence for the pathway: by sequence model

Sub-pathway: O-succinyl-L-homoserine from L-homoserine
Step 1 of 1: Homoserine O-succinyltransferase, gene metAS (SO_1676), UniProt Q8EGC8, EC 2.3.1.46
  L-homoserine + succinyl-CoA = O-succinyl-L-homoserine + CoA [RHEA:22008]
  Location: Cytoplasm
  Evidence for the pathway: by sequence model
